Organism: Arabidopsis thaliana
Source: PlantGSEA

Genes (440):
A/N-InvC, ABCC3, ABCI11, ADCL, AFH1, AFO, AGF1, AGL19, AGL41, AGL80, AGP13, AHP5, AIF1, AIL5, AL6, APT1, APT2, APT3, ARF18, ARP1, AT1G01490, AT1G04090, AT1G04890, AT1G05840, AT1G06090,
AT1G07400, AT1G10110, AT1G11905, AT1G12490, AT1G14020, AT1G14060, AT1G14220, AT1G15330, AT1G16170, AT1G17990, AT1G18960, AT1G19110, AT1G19394, AT1G21000, AT1G21245, AT1G22460, AT1G23700, AT1G26520, AT1G26750, AT1G27030, AT1G27350, AT1G27820, AT1G29380, AT1G29430, AT1G29730,
AT1G29760, AT1G36280, AT1G44542, AT1G48070, AT1G48530, AT1G48590, AT1G49980, AT1G50740, AT1G52140, AT1G54770, AT1G60110, AT1G60400, AT1G61030, AT1G61550, AT1G61600, AT1G65130, AT1G66460, AT1G67170, AT1G71530, AT1G71695, AT1G73930, AT1G75530, AT1G76470, AT1G77500, AT1G78760,
AT1G79630, AT2G01130, AT2G04440, AT2G05260, AT2G11010, AT2G16220, AT2G16530, AT2G16990, AT2G17920, AT2G19910, AT2G21960, AT2G22600, AT2G23830, AT2G25720, AT2G26600, AT2G27140, AT2G28810, AT2G30220, AT2G32240, AT2G34250, AT2G37230, AT2G37980, AT2G38250, AT2G38550, AT2G38580,
AT2G39960, AT2G40960, AT2G41130, AT2G42040, AT2G42290, AT2G42480, AT2G43530, AT2G43780, AT2G44800, AT2G44850, AT3G01130, AT3G01210, AT3G02590, AT3G03330, AT3G04470, AT3G06880, AT3G07210, AT3G08960, AT3G09140, AT3G09490, AT3G09690, AT3G09960, AT3G10350, AT3G12100, AT3G12440,
AT3G12470, AT3G14170, AT3G14280, AT3G14430, AT3G15240, AT3G15351, AT3G15690, AT3G18800, AT3G19780, AT3G19870, AT3G23390, AT3G25660, AT3G26390, AT3G26670, AT3G26700, AT3G28270, AT3G28650, AT3G28720, AT3G41979, AT3G42310, AT3G43180, AT3G45160, AT3G45440, AT3G45630, AT3G45770,
AT3G47380, AT3G48550, AT3G51500, AT3G51510, AT3G55650, AT3G55910, AT3G56230, AT3G57210, AT3G57450, AT3G59180, AT3G60920, AT4G02360, AT4G02400, AT4G03000, AT4G03340, AT4G03420, AT4G03950, AT4G05060, AT4G05470, AT4G11230, AT4G12640, AT4G13040, AT4G14050, AT4G15930, AT4G16050,
AT4G16900, AT4G16970, AT4G17020, AT4G17480, AT4G17670, AT4G18310, AT4G19730, AT4G21660, AT4G22790, AT4G23380, AT4G23860, AT4G24610, AT4G29120, AT4G29490, AT4G31310, AT4G31570, AT4G31830, AT4G32930, AT4G33170, AT4G33970, AT4G34400, AT4G34540, AT4G34750, AT4G35270, AT4G35910,
AT4G36370, AT4G36470, AT4G37030, AT4G37860, AT4G39140, AT4G39420, AT4G39530, AT4G39860, AT4G39960, AT4G39970, AT5G01420, AT5G02440, AT5G03620, AT5G04010, AT5G04030, AT5G05350, AT5G07490, AT5G09720, AT5G10110, AT5G15790, AT5G16730, AT5G16920, AT5G17200, AT5G18040, AT5G18630,
AT5G22180, AT5G22690, AT5G22760, AT5G24165, AT5G24750, AT5G24880, AT5G26200, AT5G28410, AT5G28850, AT5G28910, AT5G33355, AT5G35737, AT5G35930, AT5G37890, AT5G38650, AT5G39410, AT5G41750, AT5G41810, AT5G42110, AT5G43100, AT5G44220, AT5G45780, AT5G51830, AT5G51950, AT5G53920,
AT5G55220, AT5G56420, AT5G56710, AT5G57010, AT5G58530, AT5G60050, AT5G62510, AT5G62560, AT5G63180, AT5G63260, AT5G63500, AT5G64490, AT5G65950, AT5G66790, ATBFRUCT1, ATL63, AtPOT1a, ATS1, BAM6, BAT5, BBX12, BBX21, BETA-TIP, BGLU19, BGLU47,
BHLH92, BI1, BIR1, BR6OX1, BRCC36B, CAC1, CAP1, CAT4, CESA2, CGL1, CHX3, CIP1, CKB3, CSLB02, CSLD5, CXIP2, CYCD4;1, CYCD5;1, CYP705A6, CYP706A1, CYP710A4, CYP71B11, CYP72A15, CYP86A2, D-CDES,
DAR5, DEG2, DJ1F, DMP1, DMS11, DPB, DUT1, EDA8, EMB2107, EMB2654, ENGase85A, ERD10, ETT, EXP3, FAH1, FAR7, FATB, FMO GS-OX1, FMO GS-OX2, GC1, GDH2, GDPD5, GIF3, GLR2.4, GNL2,
GOS12, GPX8, GSTL1, GXMT1, HA5, HAOX1, HCEF1, HMT-1, HTB2, HYL1, IAA1, ILP1, IP5PII, IREG3, JAL31, JOSL, KAK, KCO5, KCS14, LEA18, LHCB3, LPA3, LpxA, LRL2, MAPKKK5,
MAPR3, MCA1, MES8, MKP1, ML5, mMDH1, MTA, MUM2, MYB22, MYB27, MYB83, NAC089, NATA1, NFXL2, NHX2, NIP1, NRPD7, NS1, OASA2, OFP5, OTP51, OXS3, P4H13, PAB6, PAD2,
PDE345, PERK12, PEX11C, PLC2, PME1, PMI1, PPD1, PRL, PRP40C, PRXR1, PSAL, PTL, PUR2, QS, QWRF2, Rap2.6L, RAPTOR2, RD21A, RD28, RFI2, RHL2, RHL41, RLK902, RPL24, RUL1,
SBT3.12, scpl38, SDF2, SDG37, SDH7, SDR3, SEOa, SGP2, SHB1, SHP2, SIAR1, SMC5, SMP1, SPI, SPS3F, SQD1, SRR1, SS3, SUVH5, TET13, THIC, TIC40, TPPE, TPR15, TSO2,
UBC2, UBC27, UBP27, UFD1, UGD1, UGT80B1, VPS35A, WOX5, WRKY18, WRKY7, XERO1, XK-2, YUC11, ZFP2, ZW2

Gene set: GAETA_ALLOPOLYPLOID/PARENT-MIX1250_COMMONVAR_DN
Down-regulated genes that were nonadditively expressed in allopolyploid line 1200 relative to the 1:1 parent mix--parentmix_1250_FDR_CommonVar (Dataset S3 PubmedID:19274085)
Collection: Literature
